PLCL2-AS1 (Homo sapiens): relations recorded in Comparative Toxicogenomics Database
Gene-to-gene relations here were derived automatically, often by joining two papers through a shared chemical. They need not mean that one gene acts on the other.

PLCL2-AS1 controls expression of PLCL2 [PMID 33656867].
PLCL2-AS1 is affected by hydroxyl [PMID 33656867].